Lesch-Nyhan Syndrome (LNS)
Source: PathBank, through Pathway Commons. Organism: Homo sapiens.
The pairs below are inferred automatically from reactions and complexes. Any citations are for those, not for the pair itself.

Network:
- ADCY2 changes the state of PRKAR1A, PRKAR1B, PRKAR2A, PRKAR2B [PMID 1677768, 2001286, 2114169, 3104109, 6328915, 7589461 and 23 more].
- GNAS changes the state of PRKAR1A, PRKAR1B [PMID 1677768, 2001286, 2114169, 3104109, 6328915, 7589461 and 26 more]; PRKAR2A, PRKAR2B [PMID 1677768, 2001286, 2114169, 3104109, 6328915, 7589461 and 23 more].
- ADA catalyses a step that precedes the step catalysed by AMPD1, GMPS, NT5C2; GMPR [PMID 6947796, 12381379]; PNP [PMID 114517, 1384322, 2104852, 3029074, 3182793, 6087295 and 7 more].
- Each of ADCY2, GNAS catalyses a step that precedes the step catalysed by PDE4D [PMID 1677768, 2001286, 2114169, 3104109, 6328915, 7589461 and 28 more].
- ADSL catalyses a step that precedes the step catalysed by ADSS1, ADSS2, APRT, PAICS, PRPS1L1; AK1 [PMID 1302001, 2004782, 16973378]; AMPD1 [PMID 1302001, 1400401, 1429593, 2004782, 2345176, 8366112 and 3 more]; ATIC [PMID 1302001, 2004782, 8366112, 8567683, 9378707, 10958654 and 5 more].
- ADSS1 catalyses a step that precedes the step catalysed by ADSL [PMID 1592113, 8366112, 10958654, 15786719, 16973378]; AMPD1, ATIC, GMPR, HPRT1, IMPDH1, NT5C2, PAICS.
- ADSS2 catalyses a step that precedes the step catalysed by ADSL [PMID 1302001, 1592113, 2004782, 2004783, 8366112, 10958654 and 2 more]; AMPD1, ATIC, GMPR, HPRT1, IMPDH1, NT5C2, PAICS.
- AK1 catalyses a step that precedes the step catalysed by GUK1, NME6; NT5C2 [PMID 11133996].
- AMPD1 catalyses a step that precedes the step catalysed by ADA, ADSL, AK1, APRT, GMPR, GMPS, HPRT1, PRPS1L1; ADSS1 [PMID 1429593, 1592113, 9857047, 15786719]; ADSS2 [PMID 1400401, 1429593, 1592113, 2004783, 2345176, 9857047 and 1 more]; ATIC [PMID 1400401, 2345176, 9378707, 11948179, 14966129]; IMPDH1 [PMID 1400401, 1429593, 2345176, 2902093, 7763314, 7903306 and 2 more]; NT5C2 [PMID 1383219, 1400401, 1429593, 2159925, 2345176, 2549385 and 7 more].
- APRT catalyses a step that precedes the step catalysed by ADSL, ATIC, GDA, GMPR, GUK1, HPRT1, PNP, PPAT, PRPS1L1; AK1 [PMID 7056730, 14674717, 15196008]; AMPD1 [PMID 457664, 1400401, 1429593, 2345176, 7056730, 9857047 and 3 more]; NT5C2 [PMID 7056730, 11133996, 14674717, 15196008].
- ATIC catalyses a step that precedes the step catalysed by ADSL, AMPD1, APRT, GART, HPRT1; ADSS1 [PMID 1592113, 8567683, 11096114, 11948179, 15786719, 18388293]; ADSS2 [PMID 1592113, 2004783, 8567683, 9378707, 11096114, 11948179 and 3 more]; GMPR [PMID 11948179]; IMPDH1 [PMID 2902093, 7763314, 7903306, 8567683, 9378707, 11096114 and 4 more]; NT5C2 [PMID 1383219, 2159925, 2549385, 2848805, 8567683, 9378707 and 9 more].
- ENTPD8 catalyses a step that precedes the step catalysed by ADSS1, ADSS2, AMPD1, ATIC, GMPR, HPRT1, IMPDH1, NT5C2.
- GART catalyses a step that precedes the step catalysed by ATIC; PFAS [PMID 2147474, 8110788, 11381136, 12450384, 18388293].
- GDA catalyses a step that precedes the step catalysed by ADA, AMPD1, GMPS, HPRT1; GMPR [PMID 2372926, 3966794, 10075721, 20023034]; PNP [PMID 6087295, 9305963, 10075721].
- GMPR catalyses a step that precedes the step catalysed by ADA, AMPD1, APRT, GMPS, HPRT1; ADSS1 [PMID 218932, 1592113, 12009299, 15786719, 16359702]; ADSS2 [PMID 218932, 1592113, 8188226, 12009299, 15786719, 16359702]; ATIC [PMID 8188226, 9378707, 11948179, 12009299, 14966129]; GUK1 [PMID 8663313]; IMPDH1 [PMID 218932, 7903306, 8188226, 12009299, 16359702, 16464785]; NT5C2 [PMID 218932, 1383219, 2159925, 2549385, 2848805, 8188226 and 7 more].
- GMPS catalyses a step that precedes the step catalysed by ADSL, APRT, HPRT1, PPAT, PRPS1L1; AK1 [PMID 8089153]; AMPD1 [PMID 1400401, 1429593, 2345176, 7706277, 8089153, 9857047 and 1 more]; GMPR [PMID 218932, 7706277, 8089153, 8188226, 12009299, 16359702]; GUK1 [PMID 197968, 211390, 8089153, 8663313, 17277075, 23816837]; NT5C2 [PMID 8089153, 8450671, 10766785, 11133996].
- Each of GUCY1A2, GUCY1B1 catalyses a step that precedes the step catalysed by PDE10A [PMID 1352257, 1356371, 7601467, 7761400, 7777544, 7954658 and 31 more].
- GUK1 catalyses a step that precedes the step catalysed by APRT, HPRT1; GMPR [PMID 8188226, 12009299]; NME6 [PMID 8663313]; NT5C2 [PMID 8450671, 10899995].
- HPRT1 catalyses a step that precedes the step catalysed by ADSS1 [PMID 6093778, 9132023, 15786719]; ADSS2 [PMID 1592113, 2004783, 3008106, 6093778, 6853490, 9132023]; AMPD1, APRT, GDA, GMPS, PNP, PPAT, PRPS1L1; ATIC [PMID 3008106, 6853490, 9378707, 11948179, 14966129]; GMPR [PMID 3008106, 6093778, 6853490, 8188226, 9132023, 12009299]; GUK1 [PMID 3008106, 6853490, 8663313, 9132023]; IMPDH1 [PMID 942489, 2902093, 3008106, 5767308, 6093778, 6853490 and 3 more]; NT5C2 [PMID 3008106, 6093778, 6853490, 8450671, 9132023, 10766785 and 1 more].
- IMPDH1 catalyses a step that precedes the step catalysed by GMPS [PMID 942489, 2902093, 7706277, 7763314, 7903306, 8089153 and 2 more]; HPRT1; NT5C2 [PMID 2848805, 2902093, 7763314, 15699053, 16464785].
- ITPA catalyses a step that precedes the step catalysed by ADSS1, ADSS2 [PMID 1592113, 11278832, 15786719, 20081199]; AMPD1, APRT, GMPR, GUK1, HPRT1; ATIC [PMID 9378707, 11278832, 11948179, 14966129]; IMPDH1 [PMID 7903306, 11278832, 16464785, 20081199]; NT5C2 [PMID 1383219, 2159925, 2549385, 2848805, 11133996, 11278832 and 8 more].
- NME6 catalyses a step that precedes the step catalysed by ADCY2, AK1, GNAS, GUK1, PRPS1L1; ENTPD8 [PMID 31912, 237878, 1968061, 3511062, 4380255, 8981046 and 3 more]; GUCY1A2, GUCY1B1 [PMID 1352257, 7601467, 7761400, 7777544, 7954658, 8838319 and 8 more]; ITPA [PMID 7050910, 10727395, 11278832].
- NT5C2 catalyses a step that precedes the step catalysed by ADA [PMID 280136, 2159925, 6947796, 8450671, 11133996, 12381379 and 2 more]; AK1, GUK1; PNP [PMID 114517, 2159925, 2737800, 2848805, 6087295, 8450671 and 8 more].
- NUDT2 catalyses a step that precedes the step catalysed by APRT, GMPR, HPRT1; GUK1 [PMID 8663313]; NT5C2 [PMID 7767787, 9479504, 10766785, 11133996].
- NUDT5 catalyses a step that precedes the step catalysed by ADSL, APRT; AK1 [PMID 10567213, 10722730, 12717453]; AMPD1 [PMID 1400401, 1429593, 2345176, 9857047, 10567213, 10722730 and 5 more]; PRPS1L1 [PMID 4328836, 17052728, 18462755, 21389046, 25692488, 27257257].
- PAICS catalyses a step that precedes the step catalysed by ADSL [PMID 1302001, 2004782, 2183217, 2253271, 8366112, 10958654 and 3 more]; ADSS1; ADSS2 [PMID 1592113].
- PDE10A catalyses a step that precedes the step catalysed by APRT, HPRT1; GMPR [PMID 218932, 8188226, 8557689, 8786098, 8884271, 9210593 and 16 more]; GUK1 [PMID 8663313, 8786098, 8884271, 9210593, 9419816, 9624146 and 11 more]; NT5C2 [PMID 8450671, 8786098, 8884271, 9210593, 9419816, 9624146 and 21 more].
- PDE4D catalyses a step that precedes the step catalysed by ADSL, APRT, PRPS1L1; AK1 [PMID 8884271, 9210593, 9419816, 10725373, 10872825, 10906126 and 13 more]; AMPD1 [PMID 1400401, 1429593, 2345176, 8562305, 8884271, 9102399 and 26 more].
- PFAS catalyses a step that precedes the step catalysed by PPAT.
- PNP catalyses a step that precedes the step catalysed by ADA [PMID 6087295, 9305963, 12381379, 15016824]; APRT [PMID 6087295, 9305963, 14674717, 15196008]; GDA [PMID 114517, 2104852, 2372926, 3029074, 3966794, 6087295 and 5 more]; HPRT1 [PMID 114517, 3008106, 6087295, 6093778, 6853490, 9132023 and 3 more]; NT5C2.
- PPAT catalyses a step that precedes the step catalysed by APRT, GMPS, HPRT1, PFAS, PRPS1L1; GART [PMID 762062, 2147474, 2183217, 4348202, 4726295, 8106516 and 3 more].
- PRPS1L1 catalyses a step that precedes the step catalysed by ADCY2, ADSL, AK1, GNAS; AMPD1 [PMID 1429593, 4328836, 9857047]; APRT [PMID 457664, 865583, 1746557, 3343350, 4328836, 7056730 and 3 more]; HPRT1 [PMID 1282899, 2738157, 4328836, 5767308, 6093778, 6300847 and 3 more]; PPAT [PMID 762062, 4328836, 4348202, 4726295, 8106516, 8380692 and 1 more].
- 5'-Phosphoribosyl-N-formylglycinamide is consumed under control of PFAS.
- water is consumed under control of ATAD1, ENTPD8; ENTPD5 [PMID 8955160, 9676430]; ITPA [PMID 10727395].
- ATP is consumed under control of ADCY2 [PMID 7814360, 12834807, 14734786]; ATAD1, GNAS, NME6, PRPS1L1.
- Each of glycine, N(1)-(5-phospho-D-ribosyl)glycinamide, 2-formamido-N(1)-(5-phospho-D-ribosyl)acetamidine is consumed under control of GART.
- 10-formyltetrahydrofolic acid is consumed under control of ATIC, GART.
- 5'-xanthylic acid is consumed under control of GMPS, HPRT1, NT5C2.
- P(1),P(4)-bis(5'-guanosyl) tetraphosphate is consumed under control of NUDT2 [PMID 7487923, 15596429].
- N(6)-(1,2-dicarboxyethyl)-AMP is consumed under control of ADSL, ADSS1, ADSS2.
- GTP is consumed under control of ENTPD8, GUCY1A2, ITPA, NME6; GUCY1B1 [PMID 22171090].
- L-glutamic acid is consumed under control of PPAT.
- adenosine 5'-monophosphate is consumed under control of ADSL, AK1, APRT, ENTPD5, PRPS1L1; AMPD1 [PMID 1400401, 2345176].
- ITP is consumed under control of ENTPD8, ITPA, NME6.
- ammonia is consumed under control of ADA, AMPD1, GMPR, GMPS.
- dADP is consumed under control of AK1, ENTPD5, NME6, RRM1, RRM2.
- 2'-deoxyguanosine 5'-monophosphate is consumed under control of DGUOK, GUK1, NT5C2.
- guanine is consumed under control of APRT; GDA [PMID 2372926, 3966794, 10075721, 19470646]; HPRT1 [PMID 1282899, 2738157, 3008106, 6300847, 6853490, 9132023 and 2 more]; PNP [PMID 6087295, 9305963].
- dATP is consumed under control of NME6.
- Each of alpha-D-ribose 1-phosphate, 2-deoxy-D-ribofuranose 1-phosphate is consumed under control of PNP.
- adenosine is consumed under control of ADA [PMID 2166947, 2783588, 3182793, 6947796, 12381379, 15016824 and 2 more]; PNP [PMID 6087295, 9305963].
- adenine is consumed under control of APRT [PMID 457664, 865583, 1746557, 3343350, 7056730, 7915931 and 4 more]; PNP [PMID 6087295, 9305963].
- guanosine is consumed under control of PNP [PMID 114517, 1384322, 2104852, 3029074, 6087295, 6771276 and 1 more].
- ADP is consumed under control of ENTPD5 [PMID 8955160, 9676430]; GUK1, NME6.
- ADP-D-ribose is consumed under control of NUDT5.
- L-aspartic acid is consumed under control of ADSS1, ADSS2, PAICS.
- 5-O-phosphono-alpha-D-ribofuranosyl diphosphate is consumed under control of APRT, HPRT1, PPAT, PRPS1L1.
- 2'-deoxyguanosine is consumed under control of DGUOK [PMID 2845866, 6295492, 8692979, 11427893]; NT5C2; PNP [PMID 1384322, 2104852, 3029074, 6087295, 6771276, 9305963 and 1 more].
- IMP is consumed under control of ADSS1, ADSS2, AMPD1, ATIC, GMPR, HPRT1, IMPDH1, NT5C2.
- 2'-deoxyadenosine is consumed under control of ADA [PMID 2166947, 2783588, 3182793, 6947796, 12381379, 15016824]; NT5C2; PNP [PMID 6087295, 9305963].
- guanosine 5'-monophosphate is consumed under control of APRT, GMPR, GUK1, HPRT1, NT5C2.
- hypoxanthine is consumed under control of HPRT1 [PMID 1282899, 2738157, 3008106, 6093778, 6300847, 6853490 and 3 more]; PNP [PMID 6087295, 9305963, 14706628]; XDH [PMID 2610112, 7929072, 8670112, 17301077, 18538891, 18538892 and 1 more].
- 3',5'-cyclic AMP is consumed under control of PDE4D.
- GDP is consumed under control of ENTPD5, GUK1, NME6.
- inosine is consumed under control of PNP [PMID 114517, 1384322, 2104852, 3029074, 6087295, 6771276 and 2 more].
- 9H-xanthine is consumed under control of HPRT1; PNP [PMID 6087295, 9305963]; XDH [PMID 6094556, 8670112, 12637268, 17301077, 23203137].
- 2'-deoxyadenosine 5'-monophosphate is consumed under control of AK1, NT5C2.
- IDP is consumed under control of ENTPD8, NME6.
- fumaric acid is consumed under control of ADSL.
- L-glutamine is consumed under control of PFAS; PPAT [PMID 8106516, 8380692, 9108165].
- xanthosine is consumed under control of PNP [PMID 6087295, 9305963, 12180982].
- SAICAR is consumed under control of ADSL, PAICS.
- phosphate(3-) is consumed under control of ENTPD5.
- Each of 5-formamido-1-(5-phospho-D-ribosyl)imidazole-4-carboxamide, 5,6,7,8-tetrahydrofolic acid is consumed under control of ATIC.
- AICA ribonucleotide is consumed under control of ADSL, APRT, ATIC.
- 5-aminoimidazole-4-carboxamide is consumed under control of APRT.
- 2',3'-cyclic GMP is consumed under control of PDE10A.
- Each of 5-amino-1-(5-phospho-D-ribosyl)imidazole-4-carboxylic acid, 5-amino-1-(5-phospho-D-ribosyl)imidazole is consumed under control of PAICS.
- dGDP is consumed under control of GUK1, NME6, RRM1, RRM2.
- 2'-deoxyinosine is consumed under control of ADA; PNP [PMID 1384322, 2104852, 3029074, 6087295, 6771276, 9305963 and 2 more].
- 5-phospho-beta-D-ribosylamine is consumed under control of GART, PPAT.
- D-ribofuranose 5-phosphate is consumed under control of PRPS1L1.
- 5'-Phosphoribosyl-N-formylglycinamide is used to produce 2-formamido-N(1)-(5-phospho-D-ribosyl)acetamidine, L-glutamic acid.
- water is used to produce adenosine 5'-monophosphate [PMID 8955160, 9676430]; ADP, GDP, guanosine 5'-monophosphate, phosphate(3-), phosphoric acid.
- ATP is used to produce 5-O-phosphono-alpha-D-ribofuranosyl diphosphate, ADP, GTP, adenosine 5'-monophosphate, diphosphate(4-), phosphoric acid; 3',5'-cyclic AMP [PMID 6285339, 7814360, 12724328, 12834807, 14734786, 15521361].
- glycine is used to produce N(1)-(5-phospho-D-ribosyl)glycinamide.
- 10-formyltetrahydrofolic acid is used to produce 5'-Phosphoribosyl-N-formylglycinamide, 5,6,7,8-tetrahydrofolic acid, 5-formamido-1-(5-phospho-D-ribosyl)imidazole-4-carboxamide.
- 5'-xanthylic acid is used to produce 5-O-phosphono-alpha-D-ribofuranosyl diphosphate, 9H-xanthine, adenosine 5'-monophosphate, guanosine 5'-monophosphate, xanthosine.
- Each of P(1),P(4)-bis(5'-guanosyl) tetraphosphate, 2',3'-cyclic GMP is used to produce guanosine 5'-monophosphate.
- N(6)-(1,2-dicarboxyethyl)-AMP is used to produce IMP, L-aspartic acid, adenosine 5'-monophosphate, fumaric acid.
- GTP is used to produce 2',3'-cyclic GMP, ATP, guanosine 5'-monophosphate, phosphate(3-); GDP [PMID 8774883, 11604548, 15780592, 17097148, 17604717, 18466115 and 2 more].
- L-glutamic acid is used to produce 5-O-phosphono-alpha-D-ribofuranosyl diphosphate, L-glutamine.
- adenosine 5'-monophosphate is used to produce 5-O-phosphono-alpha-D-ribofuranosyl diphosphate, ATP, D-ribofuranose 5-phosphate, IMP, N(6)-(1,2-dicarboxyethyl)-AMP, ammonia, water; adenine [PMID 692402, 6778226]; ADP [PMID 195572, 8843353, 9434148, 11485571].
- ITP is used to produce ATP, IDP, IMP.
- ammonia is used to produce 2'-deoxyadenosine, adenosine 5'-monophosphate, guanosine 5'-monophosphate.
- dADP is used to produce 2'-deoxyadenosine 5'-monophosphate, ATP, dATP.
- 2'-deoxyguanosine 5'-monophosphate is used to produce 2'-deoxyguanosine, ATP, dGDP.
- guanine is used to produce ammonia, guanosine 5'-monophosphate; 2'-deoxyguanosine, guanosine [PMID 2104852, 3029074, 6087295, 6771276, 9305963]; 9H-xanthine [PMID 10075721, 19470646].
- dATP is used to produce ATP, dADP.
- alpha-D-ribose 1-phosphate is used to produce adenosine, guanosine, inosine, xanthosine.
- adenosine is used to produce ammonia [PMID 15926889, 20147294]; alpha-D-ribose 1-phosphate; adenine [PMID 6087295, 9305963]; inosine [PMID 3182793, 12381379, 15016824, 15926889, 20147294].
- adenine is used to produce adenosine 5'-monophosphate [PMID 692402, 6778226, 14674717, 15196008]; 2'-deoxyadenosine, adenosine [PMID 6087295, 9305963].
- guanosine is used to produce guanine [PMID 2104852, 3029074, 6087295, 6771276, 9305963]; alpha-D-ribose 1-phosphate.
- ADP is used to produce ATP, guanosine 5'-monophosphate; adenosine 5'-monophosphate [PMID 195572, 8843353, 8955160, 9434148, 9676430, 11278936 and 1 more].
- ADP-D-ribose is used to produce D-ribofuranose 5-phosphate, adenosine 5'-monophosphate.
- Each of L-aspartic acid, fumaric acid is used to produce N(6)-(1,2-dicarboxyethyl)-AMP, SAICAR.
- 5-O-phosphono-alpha-D-ribofuranosyl diphosphate is used to produce 5'-xanthylic acid, 5-phospho-beta-D-ribosylamine, AICA ribonucleotide, ATP, D-ribofuranose 5-phosphate, IMP, L-glutamic acid, adenosine 5'-monophosphate, guanosine 5'-monophosphate.
- 2'-deoxyguanosine is used to produce 2'-deoxyguanosine 5'-monophosphate, 2-deoxy-D-ribofuranose 1-phosphate; guanine [PMID 2104852, 3029074, 6087295, 6771276, 9305963].
- IMP is used to produce 5'-xanthylic acid, 5-O-phosphono-alpha-D-ribofuranosyl diphosphate, 5-formamido-1-(5-phospho-D-ribosyl)imidazole-4-carboxamide, N(6)-(1,2-dicarboxyethyl)-AMP, adenosine 5'-monophosphate, guanosine 5'-monophosphate, hypoxanthine, inosine.
- 2'-deoxyadenosine is used to produce 2'-deoxyadenosine 5'-monophosphate, 2-deoxy-D-ribofuranose 1-phosphate, ammonia; adenine [PMID 6087295, 9305963]; 2'-deoxyinosine [PMID 3182793, 12381379, 15016824].
- guanosine 5'-monophosphate is used to produce 5-O-phosphono-alpha-D-ribofuranosyl diphosphate, ADP, GDP, IMP, ammonia, guanine, guanosine.
- hypoxanthine is used to produce hydrogen peroxide [PMID 1643670, 3010873, 8343533, 8670112, 11993848, 17301077 and 3 more]; IMP; 2'-deoxyinosine, inosine [PMID 2104852, 3029074, 6087295, 6771276, 9305963, 14706628]; 9H-xanthine [PMID 1643670, 2713424, 3010873, 8248161, 8343533, 8670112 and 5 more].
- 3',5'-cyclic AMP is used to produce adenosine 5'-monophosphate.
- GDP is used to produce ADP, ATP, guanosine 5'-monophosphate; GTP [PMID 9853756, 11752597, 17084085].
- inosine is used to produce alpha-D-ribose 1-phosphate; hypoxanthine [PMID 2104852, 3029074, 6087295, 6771276, 9305963, 14706628].
- 9H-xanthine is used to produce 5'-xanthylic acid; 7,9-dihydro-1H-purine-2,6,8(3H)-trione [PMID 1643670, 8343533, 8670112, 11246119, 12632927, 12637268 and 5 more]; xanthosine [PMID 6087295, 9305963].
- 2'-deoxyadenosine 5'-monophosphate is used to produce 2'-deoxyadenosine, dADP.
- IDP is used to produce IMP, ITP.
- L-glutamine is used to produce 2-formamido-N(1)-(5-phospho-D-ribosyl)acetamidine, 5-phospho-beta-D-ribosylamine, L-glutamic acid.
- xanthosine is used to produce alpha-D-ribose 1-phosphate; 9H-xanthine [PMID 6087295, 9305963].
- SAICAR is used to produce 5-amino-1-(5-phospho-D-ribosyl)imidazole-4-carboxylic acid, AICA ribonucleotide, ATP, L-aspartic acid, fumaric acid.
- N(1)-(5-phospho-D-ribosyl)glycinamide is used to produce 5'-Phosphoribosyl-N-formylglycinamide, 5,6,7,8-tetrahydrofolic acid.
- phosphate(3-) is used to produce dATP.
- 5-formamido-1-(5-phospho-D-ribosyl)imidazole-4-carboxamide is used to produce 10-formyltetrahydrofolic acid, AICA ribonucleotide, IMP.
- AICA ribonucleotide is used to produce 5,6,7,8-tetrahydrofolic acid, 5-O-phosphono-alpha-D-ribofuranosyl diphosphate, 5-aminoimidazole-4-carboxamide, 5-formamido-1-(5-phospho-D-ribosyl)imidazole-4-carboxamide, SAICAR.
- 2-formamido-N(1)-(5-phospho-D-ribosyl)acetamidine is used to produce 5-amino-1-(5-phospho-D-ribosyl)imidazole.
- 5-aminoimidazole-4-carboxamide is used to produce AICA ribonucleotide.
- 5,6,7,8-tetrahydrofolic acid is used to produce 10-formyltetrahydrofolic acid, AICA ribonucleotide.
- 5-amino-1-(5-phospho-D-ribosyl)imidazole-4-carboxylic acid is used to produce 5-amino-1-(5-phospho-D-ribosyl)imidazole, SAICAR.
- 2-deoxy-D-ribofuranose 1-phosphate is used to produce 2'-deoxyadenosine, 2'-deoxyguanosine, 2'-deoxyinosine.
- 5-amino-1-(5-phospho-D-ribosyl)imidazole is used to produce 5-amino-1-(5-phospho-D-ribosyl)imidazole-4-carboxylic acid.
- dGDP is used to produce 2'-deoxyguanosine 5'-monophosphate, ATP, dGTP.
- 2'-deoxyinosine is used to produce 2'-deoxyadenosine, 2-deoxy-D-ribofuranose 1-phosphate; hypoxanthine [PMID 2104852, 3029074, 6087295, 6771276, 9305963, 14706628].
- 5-phospho-beta-D-ribosylamine is used to produce 5-O-phosphono-alpha-D-ribofuranosyl diphosphate, L-glutamine, N(1)-(5-phospho-D-ribosyl)glycinamide.
- D-ribofuranose 5-phosphate is used to produce 5-O-phosphono-alpha-D-ribofuranosyl diphosphate, adenosine 5'-monophosphate.
- ADA controls production of 2'-deoxyadenosine, ammonia; inosine [PMID 3182793, 6947796, 12381379, 15016824, 16221767]; 2'-deoxyinosine [PMID 3182793, 6947796, 12381379, 15016824].
- ADCY2 controls production of 3',5'-cyclic AMP [PMID 7814360, 12834807, 14734786]; diphosphate(4-).
- ADSL controls production of AICA ribonucleotide, N(6)-(1,2-dicarboxyethyl)-AMP, SAICAR, fumaric acid; adenosine 5'-monophosphate [PMID 1302001, 2004782].
- Each of ADSS1, ADSS2 controls production of IMP, L-aspartic acid, N(6)-(1,2-dicarboxyethyl)-AMP.
- AK1 controls production of 2'-deoxyadenosine 5'-monophosphate, ADP, dADP.
- AMPD1 controls production of IMP, adenosine 5'-monophosphate, ammonia.
- APRT controls production of adenosine 5'-monophosphate [PMID 14674717, 15196008]; 5-O-phosphono-alpha-D-ribofuranosyl diphosphate, 5-aminoimidazole-4-carboxamide, AICA ribonucleotide, adenine, guanine, guanosine 5'-monophosphate.
- ATAD1 controls production of ADP, phosphoric acid.
- ATIC controls production of 10-formyltetrahydrofolic acid, 5,6,7,8-tetrahydrofolic acid, 5-formamido-1-(5-phospho-D-ribosyl)imidazole-4-carboxamide, AICA ribonucleotide, IMP.
- DGUOK controls production of 2'-deoxyguanosine, 2'-deoxyguanosine 5'-monophosphate.
- ENTPD5 controls production of ADP, dATP, guanosine 5'-monophosphate, water; adenosine 5'-monophosphate [PMID 8955160, 9676430].
- ENTPD8 controls production of GDP, IDP, IMP, phosphate(3-).
- GART controls production of 5'-Phosphoribosyl-N-formylglycinamide, 5,6,7,8-tetrahydrofolic acid, 5-amino-1-(5-phospho-D-ribosyl)imidazole, N(1)-(5-phospho-D-ribosyl)glycinamide.
- GDA controls production of ammonia; 9H-xanthine [PMID 2372926, 3966794, 10075721, 19470646].
- GMPR controls production of IMP, ammonia, guanosine 5'-monophosphate.
- GMPS controls production of adenosine 5'-monophosphate [PMID 4073493]; guanosine 5'-monophosphate.
- GNAS controls production of 3',5'-cyclic AMP [PMID 11895442, 12724320, 15598656]; diphosphate(4-).
- Each of GUCY1A2, GUCY1B1 controls production of 2',3'-cyclic GMP.
- GUK1 controls production of 2'-deoxyguanosine 5'-monophosphate, ADP, GDP, dGDP, guanosine 5'-monophosphate.
- HPRT1 controls production of 5'-xanthylic acid, 5-O-phosphono-alpha-D-ribofuranosyl diphosphate, 9H-xanthine, IMP, guanine, guanosine 5'-monophosphate, hypoxanthine.
- IMPDH1 controls production of 5'-xanthylic acid.
- ITPA controls production of IMP, guanosine 5'-monophosphate.
- NME6 controls production of ADP, ATP, GDP, GTP, IDP, ITP, dADP, dATP, dGTP.
- NT5C2 controls production of 2'-deoxyadenosine 5'-monophosphate, 2'-deoxyguanosine 5'-monophosphate; guanosine [PMID 2157703, 2848805, 8450671, 10681516, 10766785, 11083867 and 2 more]; 2'-deoxyguanosine [PMID 2157703, 2848805, 10681516, 10766785, 10899995, 11083867 and 2 more]; 2'-deoxyadenosine [PMID 8450671]; inosine [PMID 1383219, 2157703, 2159925, 2549385, 2848805, 10681516 and 7 more]; xanthosine [PMID 2848805, 15699053].
- Each of NUDT2, PDE10A controls production of guanosine 5'-monophosphate.
- NUDT5 controls production of adenosine 5'-monophosphate [PMID 10567213, 10722730, 12717453]; D-ribofuranose 5-phosphate.
- PAICS controls production of 5-amino-1-(5-phospho-D-ribosyl)imidazole, 5-amino-1-(5-phospho-D-ribosyl)imidazole-4-carboxylic acid, L-aspartic acid, SAICAR.
- PDE4D controls production of adenosine 5'-monophosphate [PMID 8884271, 9210593, 9419816, 10725373, 10872825, 10906126 and 13 more].
- PFAS controls production of 2-formamido-N(1)-(5-phospho-D-ribosyl)acetamidine, L-glutamic acid.
- PNP controls production of guanine [PMID 114517, 2104852, 3029074, 6087295, 6771276, 9305963 and 1 more]; 2-deoxy-D-ribofuranose 1-phosphate, alpha-D-ribose 1-phosphate; 2'-deoxyadenosine, 2'-deoxyguanosine, adenine, adenosine, guanosine, xanthosine [PMID 6087295, 9305963]; hypoxanthine [PMID 114517, 2104852, 3029074, 6087295, 6771276, 9305963 and 2 more]; 2'-deoxyinosine, inosine [PMID 6087295, 9305963, 14706628]; 9H-xanthine [PMID 6087295, 9305963, 12180982].
- PPAT controls production of 5-O-phosphono-alpha-D-ribofuranosyl diphosphate, 5-phospho-beta-D-ribosylamine, L-glutamic acid, L-glutamine.
- PRPS1L1 controls production of 5-O-phosphono-alpha-D-ribofuranosyl diphosphate, ATP, D-ribofuranose 5-phosphate, adenosine 5'-monophosphate.
- Each of RRM1, RRM2 controls production of dADP, dGDP.
- XDH controls production of hydrogen peroxide [PMID 6094556, 8670112, 12637268, 17301077, 18538891, 18538892 and 1 more]; 9H-xanthine [PMID 2610112, 8670112, 17301077, 18538891, 18538892, 23203137]; 7,9-dihydro-1H-purine-2,6,8(3H)-trione [PMID 6094556, 8670112, 9091892, 12637268, 17301077, 19158351 and 2 more].
- 5'-Phosphoribosyl-N-formylglycinamide reacts with L-glutamine.
- water reacts with ADP, ATP, GDP, GTP.
- ATP reacts with D-ribofuranose 5-phosphate, GDP.
- glycine reacts with 5-phospho-beta-D-ribosylamine.
- 10-formyltetrahydrofolic acid reacts with AICA ribonucleotide, N(1)-(5-phospho-D-ribosyl)glycinamide.
- 5'-xanthylic acid reacts with ammonia, diphosphate(4-).
- Each of N(6)-(1,2-dicarboxyethyl)-AMP, adenosine, guanosine, 2'-deoxyguanosine, inosine, xanthosine reacts with phosphate(3-).
- Each of GTP, ITP, 2'-deoxyguanosine 5'-monophosphate, dATP reacts with ADP.
- L-glutamic acid reacts with 5-phospho-beta-D-ribosylamine, diphosphate(4-).
- adenosine 5'-monophosphate reacts with 5-O-phosphono-alpha-D-ribofuranosyl diphosphate, diphosphate(4-), fumaric acid, phosphoric acid.
- ammonia reacts with 2'-deoxyinosine, IMP.
- dADP reacts with ADP, phosphate(3-).
- guanine reacts with 2-deoxy-D-ribofuranose 1-phosphate, 5-O-phosphono-alpha-D-ribofuranosyl diphosphate, alpha-D-ribose 1-phosphate.
- alpha-D-ribose 1-phosphate reacts with 9H-xanthine, adenine, hypoxanthine.
- carbon dioxide reacts with 5-amino-1-(5-phospho-D-ribosyl)imidazole.
- adenine reacts with 2-deoxy-D-ribofuranose 1-phosphate, 5-O-phosphono-alpha-D-ribofuranosyl diphosphate.
- ADP reacts with GDP, SAICAR, dGDP.
- L-aspartic acid reacts with 5-amino-1-(5-phospho-D-ribosyl)imidazole-4-carboxylic acid, IMP.
- 5-O-phosphono-alpha-D-ribofuranosyl diphosphate reacts with 5-aminoimidazole-4-carboxamide, 9H-xanthine, L-glutamine, hypoxanthine.
- Each of IMP, guanosine 5'-monophosphate reacts with diphosphate(4-).
- 2'-deoxyadenosine reacts with phosphate(3-), phosphoric acid.
- hypoxanthine reacts with 2-deoxy-D-ribofuranose 1-phosphate.
- fumaric acid reacts with AICA ribonucleotide.
- SAICAR reacts with phosphoric acid.
- diphosphate(4-) reacts with 5-phospho-beta-D-ribosylamine, AICA ribonucleotide.
- phosphate(3-) reacts with 2'-deoxyinosine.
- 5-formamido-1-(5-phospho-D-ribosyl)imidazole-4-carboxamide reacts with 5,6,7,8-tetrahydrofolic acid.
- Found in complexes with one another: GUCY1A2, GUCY1B1 [PMID 1683630, 2466984, 14681455, 23505436].
- Found in complexes with one another: RRM1, RRM2 [PMID 14681455, 18997010, 24600515].

Genes (42): ADA, ADCY2, ADSL, ADSS1, ADSS2, AK1, AMPD1, APRT, ATAD1, ATIC, DGUOK, ENTPD5, ENTPD8, GART, GDA, GMPR, GMPS, GNAS, GUCY1A2, GUCY1B1, GUK1, HPRT1, IMPDH1, ITPA, NME6, NT5C2, NUDT2, NUDT5, PAICS, PDE10A, PDE4D, PFAS, PNP, PPAT, PRKAR1A, PRKAR1B, PRKAR2A, PRKAR2B, PRPS1L1, RRM1, RRM2, XDH
Small molecules (61): 10-formyltetrahydrofolic acid; 2',3'-cyclic GMP; 2'-deoxyadenosine; 2'-deoxyadenosine 5'-monophosphate; 2'-deoxyguanosine; 2'-deoxyguanosine 5'-monophosphate; 2'-deoxyinosine; 2-deoxy-D-ribofuranose 1-phosphate; 2-formamido-N(1)-(5-phospho-D-ribosyl)acetamidine; 3',5'-cyclic AMP; 5'-Phosphoribosyl-N-formylglycinamide; 5'-xanthylic acid; 5,6,7,8-tetrahydrofolic acid; 5-O-phosphono-alpha-D-ribofuranosyl diphosphate; 5-amino-1-(5-phospho-D-ribosyl)imidazole; 5-amino-1-(5-phospho-D-ribosyl)imidazole-4-carboxylic acid; 5-aminoimidazole-4-carboxamide; 5-formamido-1-(5-phospho-D-ribosyl)imidazole-4-carboxamide; 5-phospho-beta-D-ribosylamine; 7,9-dihydro-1H-purine-2,6,8(3H)-trione; 9H-xanthine; ADP; ADP-D-ribose; AICA ribonucleotide; ATP; D-ribofuranose 5-phosphate; GDP; GTP; IDP; IMP; ITP; L-aspartic acid; L-glutamic acid; L-glutamine; N(1)-(5-phospho-D-ribosyl)glycinamide; N(6)-(1,2-dicarboxyethyl)-AMP; P(1),P(4)-bis(5'-guanosyl) tetraphosphate; SAICAR; adenine; adenosine; adenosine 5'-monophosphate; alpha-D-ribose 1-phosphate; ammonia; carbon dioxide; dADP; dATP; dGDP; dGTP; diphosphate(4-); fumaric acid; glycine; guanine; guanosine; guanosine 5'-monophosphate; hydrogen peroxide; hypoxanthine; inosine; phosphate(3-); phosphoric acid; water; xanthosine